Organism: Homo sapiens
Source: TFcensus, tissue

Members (13):
BCL11A, GATA3, HES1, HOXA9, KLF4, KLF5, KLF6, TFAP2A, TFAP2C, TP63, TWIST1, ZNF273, ZNF747

Category: skin